Heme Degradation in Homo sapiens
Subsystem of Bordbar2011_HumanErythrocyte_MetabolicNetwork (BioModels MODEL1106080000), a genome-scale metabolic model of Homo sapiens. It holds 3 reactions and 5 genes.

reaction | equation | compartment | EC | gene rule | PMID
Heme oxygenase 1 | 5 H+ + 3 NADPH + 3 O2 + Protoheme => Biliverdin + Carbon monoxide + Fe2+ + 3 H2O + 3 NADP+ | cytoplasm | 1.14.99.3 | Hmox2.1 or Hmox1.1 | -
Nad(p)h biliverdin reductase | Biliverdin + H+ + NADPH => Bilirubin + NADP+ | cytoplasm | 1.3.1.24 | Blvra.1 | -
bilirubin UDP-glucuronosyltransferase | Bilirubin + 2 H+ + UDP-D-glucuronate => Bilirubin monoglucuronide + UDP | cytoplasm | 2.4.1.17 | Ugt1A1.1 or Ugt1A4.1 | -